Reaction class: C1b-C1x:O2b+*-*+C1y:C2b-C2y; C2b-C1x:*-*:C1b+C2c-C1x+C1z; C2b-C1y:*-C1x:C1b+C2c-C1x+C1d; C2b-C2y:*-C1z:C1b+C2c-C1x+C2y; C2c-C1d:*-O1a:C1a+C1a+C2b-C1a+C1a+C1y; C2c-C1z:*-C2y:C1a+C1b+C2b-C1a+C1x+C1x
KEGG reaction class RC02656 (atom-type changes at the reaction centre, the different atoms and the matched atoms)

Substrate-product pairs
trans,trans-Farnesyl diphosphate / 10-epi-gamma-Eudesmol

Reactions
trans,trans-Farnesyl diphosphate + H2O <=> 10-epi-gamma-Eudesmol + Diphosphate (R09789)
